Relations of Homo sapiens RWDD3 in Comparative Toxicogenomics Database, through Pathway Commons
Gene-to-gene relations here were derived automatically, often by joining two papers through a shared chemical. They need not mean that one gene acts on the other.

RWDD3 has its expression controlled by INS [PMID 28628672].
RWDD3 is affected by 17beta-estradiol [PMID 22574217, 23019147]; 3-isobutyl-1-methyl-7H-xanthine [PMID 28628672]; 4,4'-sulfonyldiphenol [PMID 28628672]; benzo[a]pyrene [PMID 27901495]; camptothecin [PMID 33770205]; copper(II) sulfate [PMID 19549813]; cyclosporin A [PMID 20106945, 25562108]; dexamethasone [PMID 28628672]; dicrotophos [PMID 28302478]; indometacin [PMID 28628672]; methotrexate [PMID 33770205]; methylparaben [PMID 31745603]; niclosamide [PMID 36318118]; sunitinib [PMID 31533062]; trichostatin A [PMID 28542535]; valproic acid [PMID 23179753]; vorinostat [PMID 33770205].